Relations of Homo sapiens SLC25A45 in Comparative Toxicogenomics Database, through Pathway Commons
Pathway Commons computed the links between genes from records about chemicals. Many just mean that two genes share a chemical or a treatment in the cited papers.

SLC25A45 has its expression controlled by PPARA [PMID 19710929].
SLC25A45 is affected by 17alpha-ethynylestradiol [PMID 18936297, 23129252]; 2,3,7,8-tetrachlorodibenzodioxine [PMID 21570461, 22574217]; N(alpha)-methyl-L-tryptophan [PMID 31054353]; aflatoxin B1 [PMID 20106945, 21632981, 22100608]; all-trans-retinoic acid [PMID 33167477]; aristolochic acid A [PMID 33212167]; atrazine [PMID 22378314]; benzo[a]pyrene [PMID 21715664, 32234424]; bisphenol A [PMID 31601247]; cisplatin [PMID 27392435]; cyclosporin A [PMID 27989131]; ethyl methanesulfonate [PMID 23649840]; folic acid [PMID 21867686]; formaldehyde [PMID 23649840]; iron dichloride [PMID 35984750]; methyl methanesulfonate [PMID 23649840]; paracetamol [PMID 21420995, 25704631, 33387578]; pirinixic acid [PMID 19710929]; quercetin [PMID 21632981]; silicon dioxide [PMID 25895662]; sulindac sulfide [PMID 12734198]; sunitinib [PMID 31533062]; valproic acid [PMID 29154799].